Reaction: 6 H(+) + sirohydrochlorin + Co(2+) = Cobalt-sirohydrochlorin
Mass and charge balanced.
Compounds:
- H(+) (MNXM1; mnx:PROTON), H, charge 1, SMILES [H+]
- sirohydrochlorin (MNXM740871; chebi:58351), C42H38N4O16, charge -8, SMILES C[C@@]1(CC(=O)[O-])/C2=C/C3=C(CC(=O)[O-])C(CCC(=O)[O-])=C(/C=C4\N=C(/C=C5\N/C(=C\C(=N2)[C@H]1CCC(=O)[O-])[C@@](C)(CC(=O)[O-])[C@@H]5CCC(=O)[O-])C(CC(=O)[O-])=C4CCC(=O)[O-])N3
- Co(2+) (MNXM90960; chebi:48828), Co, charge 2, SMILES [Co+2]
- Cobalt-sirohydrochlorin (MNXM47447; keggC:C11538), C42H44CoN4O16, charge 0, SMILES C[C@@]1(CC(=O)O)/C2=C/C3=C(CC(=O)O)C(CCC(=O)O)=C4/C=C5\N=C(/C=C6/[C@@H](CCC(=O)O)[C@](C)(CC(=O)O)/C(=C/C(=N2)[C@H]1CCC(=O)O)N6[Co]N43)C(CC(=O)O)=C5CCC(=O)O

The same reaction in each source database:
- KEGG: Sirohydrochlorin + Cobalt ion <=> Cobalt-sirohydrochlorin + 2 H+
- MetaCyc: sirohydrochlorin + Co2+ => cobalt-sirohydrochlorin + 2 H+
- Rhea: Co-sirohydrochlorin + 2 H(+) = sirohydrochlorin + Co(2+)
- ModelSEED: Co2+ + Sirohydrochlorin = 2 H+ + Cobalt-precorrin 2

Names: sirohydrochlorin cobalt-lyase; CbiK; CbiX; CbiXS; R05807; anaerobic cobalt chelatase; cobalt-sirohydrochlorin cobalt-lyase (sirohydrochlorin-forming); cobaltochelatase [ambiguous]; sirohydrochlorin cobalt-lyase (incorrect); sirohydrochlorin cobaltochelatase; 4.99.1.3-RXN.d
EC numbers: 4.99.1.3 (sirohydrochlorin cobaltochelatase)
Source identifiers: KEGG R05807, MetaCyc 4.99.1.3-RXN, Rhea 15893, ModelSEED rxn04045, ModelSEED rxn37661
MetaNetX MNXR109851
